POLY-HYDROXYLATED-TETRAKETIDE-PYRONE (cpd27801) in ModelSEED biochemistry

formula C7H7O4R, charge 0; SMILES *C(O)Cc1cc(=O)cc(O)o1

Synonyms: a polyhydroxylated tetraketide alpha-pyrone

MetaCyc POLY-HYDROXYLATED-TETRAKETIDE-PYRONE

Formed in:
- 2 NADPH + HYDROXYLATED-TETRAKETIDE-PYRONE <=> 2 NADP + POLY-HYDROXYLATED-TETRAKETIDE-PYRONE (rxn22508)
Consumed in:
- NADP + POLY-HYDROXYLATED-TETRAKETIDE-PYRONE <=> NADPH + H+ + HYDROXYLATED-TETRAKETIDE-PYRONE (rxn44913)